HAA1 regulon
Candida glabrata CBS138, YEASTRACT+

Systematic name: CAGL0L09339g
Targets: 401 genes: 0 with DNA binding evidence, 401 with expression evidence, 0 with both
Sign: positive means that the factor raises the gene's expression

RT-PCR - wt vs TF mutant (indirect evidence; PMID 27815348). Strain KUE100. Condition: Cells cultivated for 30 minutes in MM growth medium (pH 4.0) supplemented with 30 mM acetic acid. Genes positively regulated (4):
CAGL0G05632g, CAGL0L08008g, PMA1, TPO3

Microarray analysis - wt vs TF mutant (indirect evidence; PMID 27815348). Strain KUE100. Condition: Cells cultivated for 30 minutes in MM growth medium (pH 4.0) supplemented with 30 mM acetic acid. Genes positively regulated (401):
ACT1, ADH1, AMT1, ARO10, ASN2, AUS1, AWP12, AWP13, BAT1, BMH1(A), BMT1, CAGL0A00517g, CAGL0A00539g, CAGL0A01045g, CAGL0A01650g, CAGL0A01716g, PEP1, CAGL0A02002g, CAGL0A02024g, CAGL0A02145g, CAGL0A03344g, CAGL0A03872g, CAGL0B00242g, CAGL0B01595g, CAGL0B01875g,
CAGL0B02431g, HAP1A, CAGL0B03817g, CAGL0B04675g, CAGL0B04895g, CAGL0C00319g, CAGL0C01243g, CAGL0C01397g, CAGL0C01551g, CAGL0C01595g, CAGL0C01771g, CAGL0C02365g, CAGL0C02519g, CAGL0C02893g, CAGL0C03509g, CAGL0C03740g, CAGL0C03850g, CAGL0C04191g, CAGL0C04213g, NTH2, CAGL0C04939g, CAGL0C05027g, CAGL0C05071g, CAGL0C05533g, CAGL0D00990g,
CAGL0D01100g, CAGL0D01474g, CAGL0D01980g, CAGL0D02134g, CAGL0D03322g, CAGL0D04026g, CAGL0D04422g, CAGL0D04510g, CAGL0D05566g, CAGL0D06512g, CAGL0E00803g, CAGL0E00891g, CAGL0E01529g, CAGL0E02035g, CAGL0E02255g, CAGL0E02321g, CAGL0E02651g, CAGL0E03025g, RIM4, CAGL0E03740g, CAGL0E04004g, CAGL0E04548g, CAGL0E04774g, CAGL0E05148g, CAGL0E05566g,
CAGL0E05588g, CAGL0E05610g, CAGL0E06072g, CAGL0E06116g, CAGL0E06292g, CAGL0E06380g, FET4, CAGL0F01111g, CAGL0F02101g, CAGL0F02167g, CAGL0F02519g, CAGL0F03003g, CAGL0F03641g, CAGL0F03707g, CAGL0F04521g, CAGL0F04609g, CAGL0F04631g, CAGL0F04785g, CAGL0F04829g, CAGL0F04895g, CAGL0F04917g, CAGL0F05687g, CAGL0F06831g, CAGL0F07117g, CAGL0F07777g,
CAGL0F08217g, CAGL0F08261g, CAGL0F08745g, CAGL0F09273g, CAGL0G00858g, CAGL0G01100g, CAGL0G01474g, CAGL0G01738g, CAGL0G02057g, CAGL0G02563g, CAGL0G02849g, CAGL0G02893g, ASK10, CAGL0G03267g, CAGL0G03531g, CAGL0G03883g, CAGL0G04081g, CAGL0G05093g, CAGL0G05269g, CAGL0G05357g, CAGL0G05632g, CAGL0G05962g, CAGL0G06050g, CAGL0G06182g, CAGL0G06798g,
CAGL0G07175g, CAGL0G08646g, CAGL0G08844g, CAGL0G08866g, CAGL0G08888g, CAGL0G09295g, CAGL0G09515g, CAGL0G09603g, CAGL0H00110g, CAGL0H00418g, CAGL0H00704g, CAGL0H01177g, SSD1, CAGL0H02101g, CAGL0H02387g, CAGL0H02497g, CAGL0H02519g, CAGL0H02541g, CAGL0H02585g, CAGL0H02695g, CAGL0H02893g, CAGL0H03311g, CAGL0H03707g, YCP4, CAGL0H04037g,
CAGL0H04213g, CAGL0H04851g, CAGL0H05379g, CAGL0H07469g, CAGL0H08195g, CAGL0H08261g, CAGL0H08305g, CAGL0H08393g, CAGL0H08778g, CAGL0H08888g, TIR5, TIR4, CAGL0H09944g, CAGL0H09966g, CAGL0H10054g, CAGL0H10076g, CAGL0H10120g, CAGL0H10164g, CAGL0I00418g, CAGL0I00550g, CAGL0I01276g, CAGL0I01342g, CAGL0I01496g, CAGL0I01980g, CAGL0I02046g,
CAGL0I02530g, CAGL0I03168g, CAGL0I03476g, CAGL0I03872g, SUT1, CAGL0I05060g, CAGL0I05082g, CAGL0I05522g, CAGL0I05676g, CAGL0I05698g, CAGL0I05934g, CAGL0I06644g, IDH2, CAGL0I07249g, CAGL0I07887g, CAGL0I08943g, CAGL0I09009g, CAGL0I09086g, CAGL0I09108g, CAGL0I09702g, CAGL0I09724g, CAGL0I10010g, CAGL0I10054g, CAGL0I10626g, CAGL0I10747g,
CAGL0I11011g, CAGL0J00451g, CAGL0J00715g, CAGL0J00803g, CAGL0J01529g, CAGL0J01699g, CAGL0J03080g, CAGL0J03256g, CAGL0J03916g, CAGL0J04026g, CAGL0J04466g, ZAP1, MEP2, CAGL0J06050g, CAGL0J07502g, CAGL0J07876g, CAGL0J08074g, CAGL0J08349g, CAGL0J08613g, CAGL0J09262g, CAGL0J09416g, CAGL0J10296g, CAGL0J11308g, CAGL0J11462g, CAGL0K01133g,
CAGL0K01155g, CAGL0K01705g, CAGL0K02101g, CAGL0K02145g, CAGL0K02651g, CAGL0K03421g, RME1, CAGL0K04301g, CAGL0K04367g, ERG25, CAGL0K04675g, CAGL0K04719g, CAGL0K04873g, GLN1, CAGL0K05665g, CAGL0K05687g, CAGL0K06853g, CAGL0K07183g, CAGL0K07205g, CAGL0K07337g, CAGL0K07458g, GAT1, CAGL0K07678g, HAP4, CAGL0K09372g,
CAGL0K09790g, CAGL0K10164g, CAGL0K10428g, CAGL0K10604g, CAGL0K10824g, CAGL0K11297g, CAGL0K12078g, CAGL0K12100g, CAGL0K12254g, CAGL0K12716g, CAGL0K12760g, BCR1, CAGL0L00649g, CAGL0L00957g, CAGL0L02453g, CAGL0L02607g, CAGL0L03135g, CAGL0L03157g, GAP1, CAGL0L03696g, CAGL0L03916g, MLS1, CAGL0L04598g, CAGL0L05016g, TRK1,
CAGL0L05786g, ATG1, CAGL0L06248g, CAGL0L06358g, CAGL0L06424g, CAGL0L06864g, ADP1, CAGL0L07810g, CAGL0L08008g, CAGL0L08030g, CAGL0L08074g, CAGL0L08140g, CAGL0L08338g, CAGL0L08712g, CAGL0L09108g, CAGL0L09251g, CAGL0L09273g, CAGL0L09691g, CAGL0L10043g, CAGL0L10582g, TPO4, CAGL0L11154g, CAGL0L11440g, CAGL0L11990g, CAGL0L12012g,
CAGL0L12892g, CAGL0M00550g, CAGL0M01166g, TEC1, CAGL0M02167g, CAGL0M02629g, CAGL0M02915g, CAGL0M03135g, CAGL0M03157g, CAGL0M03179g, CAGL0M03245g, CAGL0M04763g, CAGL0M05401g, CAGL0M06347g, CAGL0M06457g, CAGL0M06765g, CAGL0M06897g, SOL2, PDR12, CAGL0M07568g, CAGL0M07612g, CAGL0M08552g, CCC2, CAGL0M09108g, CAGL0M09449g,
CAGL0M10153g, NTH1, CAGL0M10549g, CAGL0M10571g, CAGL0M11000g, CAGL0M11484g, CAGL0M11726g, CAGL0M13365g, CAGL0M13651g, CAGL0M13783g, CBF3D, CYB2, DLD1, ECM4, ECM7, ENO1, EPA2, ERG3, FBA1, FCY2, FES1, FPS1, GAS5, GDH2, GLK1,
GPD1, GPD2, GPM1, HIS4, HSP31, HSP78, HXT1, HXT4, IRC15, KAR2, KNH1, MATalpha2, MDH1, MFalpha, MT-IIB, MTLalpha2, MYO3, PAN1, PFK1, PFK2, PGK1, PHM8, PHO84, PHO87, PIR2,
PIR3, PMA1, PMU2, PUP1, PYK1, QDR2, RSB1, SCS7, SDT1, SNF2, SSA1, SSA3, STB5, STR3, SUR2, THI6, TIR3, TPO3, TRX2, UTR4, VMA1, YAP6, YBT1, YPS10, YPS2,
YPS4
